RPS26
Organism: Homo sapiens
Identifier: P62854
Protein name: Small ribosomal subunit protein eS26

Regulation collected from pathway and interaction resources:
Signalling regulators without a cited paper, each activates RPS26: EIF1, EIF1AX, EIF2S2, EIF5, EIF5B, EIF6, RPS6KB1 [Wang]
Binding partners, no direction known: EIF3A [HINT, Wang; PMID 32680882, 32883864, 33289941, 35489072, 37802027, 38287194, 38641729]; NDRG1 [HPRD, SPIKE; PMID 17220478, 17145710]; RPS14 [HINT, Wang; PMID 23636399, 25901680, 25957688, 26155016, 27665925, 28723557, 28732596, 29143818, 29875412, 31080011, 31160784, 32268098, 32680882, 32687489, 32744497, 32883864, 32908316, 32995777, 33009412, 33208940, 33289941, 33908345, 35489072, 35732735, 36259929, 36951107, 37020024, 37733586, 37802027, 37992713, 38227611, 38287194, 38641729]; RPS17 [HINT, Wang; PMID 25901680, 28723557, 29143818, 31160784, 32268098, 32680882, 32687489, 32744497, 36259929, 37020024, 37802027, 38227611, 38641729]; RPS28 [HINT, Wang; PMID 23636399, 25901680, 25957688, 26155016, 27665925, 28723557, 28732596, 29143818, 29875412, 31080011, 31160784, 32268098, 32680882, 32687489, 32744497, 32883864, 32908316, 32995777, 33009412, 33208940, 33289941, 33908345, 35489072, 35732735, 36259929, 36951107, 37020024, 37733586, 37802027, 37992713, 38227611, 38287194, 38641729]; RPS3A [HINT, Wang; PMID 23636399, 25901680, 25957688, 26155016, 27665925, 28723557, 28732596, 29143818, 29875412, 31080011, 31160784, 32268098, 32680882, 32687489, 32744497, 32883864, 32908316, 32995777, 33009412, 33208940, 33289941, 33908345, 35489072, 35732735, 36259929, 36951107, 37020024, 37733586, 37802027, 37992713, 38227611, 38287194, 38641729]; RPS5 [HINT, Wang; PMID 38641729]; TSR2 [BioGRID, HINT, HPRD, HuRI, IntAct, SPIKE; PMID 30201955, 35271311, 16189514, 19060904, 25416956, 32296183, 17145710]

Intercellular roles and location: ecm, intracellular